A human gene variant entry

## Variations
- *14 mutation R187Q; dbSNP: rs4986782
- *17 mutation R84W; ClinVar: 723; dbSNP: rs1801280

Name of this variant: NAT1 polymorphism for poor drug metabolism
KEGG variant 9v1, Homo sapiens
Type: 
Gene: NAT1  N-acetyltransferase 1

## References
- Jourenkova-Mironova N et al. Role of arylamine N-acetyltransferase 1 and 2 (NAT1 and NAT2) genotypes in susceptibility to oral/pharyngeal and laryngeal cancers. Pharmacogenetics 9:533-7 (1999) PMID:10780274
